Ilf3: innate immunity interactions
Curated in InnateDB. Organism: Mus musculus.

- Complex of 291 interactors (physical association; G3bp1 rna, Mug1 rna, Sepsecs rna, Kif24 rna, Rtn3 rna, Tmem210 rna, Bpifb5 rna, Bcas1 rna, Mamld1 rna, 4933411K16Rik rna, Mfge8 rna, Tead3 rna, Cope rna, P4htm rna, Dnttip1 rna, Rab11fip2 rna, Dnajc10 rna, Src rna, Fbxo28 rna, Fstl4 rna, Mrpl15 rna, Zc3h10 rna, Mob3b rna, Mt4 rna, Bdkrb1 rna, Hmox1 rna, 6030452D12Rik rna, Ubr3 rna, Ikbke rna, Ctnna1 rna, Dcaf7 rna, Kndc1 rna, Camk1g rna, Dcaf5 rna, Hira rna, Ranbp2 rna, Kpnb1 rna, Mink1 rna, BC025446 rna, 1700019G17Rik rna, Ddx17 rna, Taar9 rna, Pgf rna, Mapk8ip2 rna, Rps2 rna, Slc25a4 rna, Chid1 rna, Slc25a1 rna, Pycrl rna, Tmprss3 rna, Gm6460 rna, Draxin rna, Tnxb rna, Fus rna, Rangap1 rna, Stk17b rna, Gtpbp6 rna, Fgfr4 rna, Miox rna, 2310061C15Rik rna, Tnrc6c rna, Nlrc5 rna, Epn1 rna, Dlst rna, Neu1 rna, Asb13 rna, Rere rna, Luc7l2 rna, Srsf1 rna, Ccnc rna, Ebf4 rna, Chd4 rna, Mknk2 rna, Hadh rna, Scarf2 rna, 2310036O22Rik rna, Acsf2 rna, Cxcr4 rna, Ddi2 rna, Mtch2 rna, Zfp692 rna, Ifngr2 rna, March6 rna, Rundc3a rna, Snhg3 rna, Kpna2 rna, Sox15 rna, BC005537 rna, Hdac10 rna, Pcsk7 rna, Npm3 rna, Pfkl rna, Gabarap rna, Serpina10 rna, Ddx51 rna, Sdk2 rna, Csnk1g2 rna, Pi4ka rna, Rnf115 rna, Sumo3 rna, Gnpat rna, Masp2 rna, Tbrg4 rna, Vamp2 rna, Sdf2l1 rna, Alg9 rna, Cth rna, Parvg rna, Tssk5 rna, Sh3rf1 rna, Zranb2 rna, Sec24c rna, Recql5 rna, Psmd6 rna, Parl rna, Rsl24d1 rna, Rnf5 rna, Mdn1 rna, Rab4b rna, Rexo1 rna, Thumpd3 rna, Atp13a2 rna, Pou2af1 rna, Timm23 rna, Chd3 rna, Tmbim6 rna, Ifrd2 rna, Srsf5 rna, Gnas rna, Smg5 rna, Hnrnpab rna, Mal rna, Pex19 rna, Srpr rna, Rnf4 rna, Olfr1163 rna, Traf2 rna, Bap1 rna, Aspa rna, Shisa5 rna, Acaca rna, Ddx50 rna, Olfr684 rna, Rbx1 rna, Coq6 rna, Dtnb rna, Eif4g1 rna, Morc2a rna, Opn5 rna, Anapc2 rna, Lrrc33 rna, Rabggtb rna, Pdia6 rna, Tcf3 rna, Glt8d1 rna, Wdr61 rna, Inhbb rna, Adnp2 rna, Ilf3 rna, Ubp1 rna, Ranbp3 rna, R3hdm1 rna, Mcm7 rna, Xrn2 rna, Hiat1 rna, Mcm4 rna, Pa2g4 rna, P2rx4 rna, Dand5 rna, Slc29a1 rna, Elovl1 rna, Ccna2 rna, Rbm38 rna, Dtymk rna, Appbp2 rna, ORF61 rna, Mef2d rna, Mkrn1 rna, Tkt rna, Ddx49 rna, Dgkz rna, Amy1 rna, Nat10 rna, Ankzf1 rna, Cabin1 rna, Ptp4a2 rna, Lactb2 rna, Pml rna, Imp3 rna, Polr2d rna, Bst2 rna, Emd rna, 2010204K13Rik rna, D4Wsu53e rna, Lrrc71 rna, Rcl1 rna, Arhgap23 rna, Ahcy rna, Bhlhe40 rna, Cyb5r1 rna, Bag3 rna, Ivns1abp rna, Lphn1 rna, Ak2 rna, Spcs3 rna, Tug1 rna, Nedd8 rna, B4galt1 rna, Pitpnm2 rna, 2410001C21Rik rna, Actc1 rna, Rasal1 rna, Rnf123 rna, TDPOZ1 rna, 1300001I01Rik rna, Xrcc6bp1 rna, Rer1 rna, Cyb5b rna, Pcnp rna, Stmn1 rna, Nup62 rna, Gna11 rna, Ncapd2 rna, Dpp7 rna, Vipas39 rna, Arfgap1 rna, Cd72 rna, Mll2 rna, Klhdc2 rna, Mll3 rna, Rmnd1 rna, 2810008D09Rik rna, Wdr77 rna, Slc35c2 rna, Tlk2 rna, Pdcd6 rna, Irf3 rna, Rgl2 rna, Rrnad1 rna, Clk1 rna, BC005624 rna, Zcchc17 rna, Fermt3 rna, Dync1li1 rna, Ing4 rna, Ace rna, Mettl22 rna, Tef rna, Dnaja3 rna, Pafah1b3 rna, Pdcd11 rna, Atp2a1 rna, Sall1 rna, Ctsa rna, Atg4d rna, Rbm6 rna, Slc25a12 rna, Psmb7 rna, Dctn2 rna, Ino80 rna, Chtop rna, Fbxl3 rna, Bmi1 rna, Csnk1d rna, Arl1 rna, Clcn4-2 rna, Tuba3a rna, Oxct1 rna, Trim25 rna, Tbc1d23 rna, Pnp rna, Mbtd1 rna, Trim11 rna, Akt3 rna, Kif1c rna, Prpsap1 rna, Smap2 rna, Larp1 rna, Olfr456 rna, Supt4h1 rna, Spata2 rna, Uhrf1bp1l rna, Sae1 rna). rna immunoprecipitation, B cell, spleen, PMID 23553835
- Eed interacts with Ilf3 (physical association). coimmunoprecipitation, stem cell, embryo, PMID 24457600; affinity chromatography technology, PMID 24457600
- Ilf3 interacts with Il2 (physical association; Il2 dna). chromatin immunoprecipitation assays, spleen, PMID 17389650